MNXR173845: all-trans-retinyl ester acylhydrolase, 13-cis retinol forming

Reaction: 13-cis-retinol (MNXM1363774) + Fatty acid (MNXM739622) = Retinyl ester (MNXM728436) + H2O (WATER)
Not balanced or not checked.
Compounds:
- 13-cis-retinol (MNXM1363774; chebi:45479), C20H30O, charge 0, SMILES CC1=C(/C=C/C(C)=C/C=C/C(C)=C\CO)C(C)(C)CCC1
- Fatty acid (MNXM739622; seedM:cpd19000), CHO2*, charge 0, SMILES [*]C(=O)O[H]
- Retinyl ester (MNXM728436; seedM:cpd12018), C21H29O2*, charge 0, SMILES [*]C(=O)OC/C=C(C)/C=C/C=C(C)/C=C/C1=C(C)CCCC1(C)C
- H2O (WATER; mnx:WATER), H2O, charge 0, SMILES [H]O[H]
EC numbers: 3.1.1.90 (all-trans-retinyl ester 13-cis isomerohydrolase)

The same reaction in each source database:
- ModelSEED rxn16667 (all-trans-retinyl ester acylhydrolase, 13-cis retinol forming; R09826): H2O + Retinyl ester = H+ + Fatty acid + 13-cis-Retinol
